Sodium (Na+) and potassium (K+) ion homeostasis by SOS pathway
Transcriptome Analysis of ppdnmt2 and Identification of Superoxide Dismutase as a Novel Interactor of DNMT2 in the Moss Physcomitrella patens . Darshika Singh, et al. Front Plant Sci. 2020;11:1185. PMC7419982, Figure 5

Regulation of sodium (Na+) and potassium (K+) ion homeostasis by SOS pathway. High Na+ ions induce osmotic and ionic stress in cells. This leads to increase in levels of cytosolic Ca2+, generation of reactive oxygen species (ROS), and increase in Inositol phosphates. Perturbations in Ca2+ levels is sensed by calcium binding proteins such as SOS3 and ScaBP6 that activate the protein kinase SOS2 thus initiating a phosphorylation cascade. This leads to activation of the plasma membrane localized Na+/H+ exchanger SOS1 (that effluxes Na+ from the cytoplasm) and the NHX exchanger on the vacuoles (that accumulate Na+ in the vacuole) thus leading to maintenance of ion homeostasis in cells. Salt stress response is also linked to hydrogen peroxide (H2O2) signaling as SOS2 directly interacts with CATALASE (CAT2 and CAT3), while its interaction with Ethylene Insensitive 3 (EIN3) links SOS pathway to ethylene signaling processes (; ). ROS and stress responsive changes in gene expression may also lead to biosynthesis of phytohormones such as ABA that can amplify the stress signal by activating ABA-dependent transcription factors that lead to expression of stress-responsive genes.

Automatic matches of the figure's words to Homo sapiens gene names (unchecked): AKT1, SOS1, SOS2
